MNXR165863: reaction in the MetaNetX namespace

Reaction: 2 Fe(2+) + H2O2 + 2 H2O = 2 iron(III) oxide-hydroxide + 6 H(+)
Mass and charge balanced.
Compounds:
- Fe(2+) (MNXM1370983; chebi:29033), Fe, charge 2, SMILES [Fe+2]
- H2O2 (MNXM732620; chebi:16240), H2O2, charge 0, SMILES [H]OO[H]
- H2O (WATER; mnx:WATER), H2O, charge 0, SMILES [H]O[H]
- iron(III) oxide-hydroxide (MNXM162477; chebi:78619), FeO2, charge -1, SMILES O=[Fe][O-]
- H(+) (MNXM1; mnx:PROTON), H, charge 1, SMILES [H+]

The same reaction in each source database:
- Rhea 17249: 2 Fe(2+) + H2O2 + 2 H2O = 2 iron(III) oxide-hydroxide + 6 H(+)
- ModelSEED rxn46678: 2 H2O + H2O2 + 2 Fe+2 = 6 H+ + 2 [FeO(OH)] monomer
